Text mining of the figure suggests these Homo sapiens genes: HLF, OGG1, NEIL1, MPG, HIF1A, EGR1, TG

Caption: Oxidative and alkylation DNA damage is effectively repaired by the DNA BER pathway. This is a very simplified drawing of the DNA BER pathway. For a more detailed discussion, see Fishel et al. (). (A) Damaged bases (in this case an N3-adenine) are removed by glycosylases that result in baseless or apurinic (AP) sites. Ape1 acts on AP sites, produces a nick that allows É-polymerase to insert the correct base and DNA ligase to connect the DNA backbone. (B) In addition to its repair function, Ape1 also serves as a redox factor maintaining transcription factors in an active reduced state. Some example targets are shown. Therefore, the protection of Ape1 from DNA damage may be twofold: directly through its DNA-repair function and indirectly through its redox activity by enabling transcription factors to bind to DNA and respond to the DNA damage. Lack of Ape1 activity may lead to cell death.
Paper: Role of the Multifunctional DNA Repair and Redox Signaling Protein Ape1/Ref-1 in Cancer and Endothelial Cells: Small-Molecule Inhibition of the Redox Function of Ape1. Meihua Luo, et al. Antioxid Redox Signal. 2008 Nov;10(11):1853-1867. PMC2587278, FIG. 1
Pathway figure: Oxidative and alkylation DNA damage is effectively repaired by the DNA BER pathway
